MNXR179366: ISPH2-RXN-(NAD)

Reaction: NADH (MNXM10) + (2E)-4-hydroxy-3-methylbut-2-enyl diphosphate (MNXM1370498) = isopentenyl diphosphate (MNXM83) + NAD(+) (MNXM8)
Not balanced or not checked.
Compounds:
- NADH (MNXM10; chebi:57945), C21H27N7O14P2, charge -2, SMILES NC(=O)C1=CN([C@@H]2O[C@H](COP(=O)([O-])OP(=O)([O-])OC[C@H]3O[C@@H](N4C=NC5=C4N=CN=C5N)[C@H](O)[C@@H]3O)[C@@H](O)[C@H]2O)C=CC1
- (2E)-4-hydroxy-3-methylbut-2-enyl diphosphate (MNXM1370498; chebi:128753), C5H9O8P2, charge -3, SMILES C/C(=C\COP(=O)([O-])OP(=O)([O-])[O-])CO
- isopentenyl diphosphate (MNXM83; chebi:128769), C5H9O7P2, charge -3, SMILES C=C(C)CCOP(=O)([O-])OP(=O)([O-])[O-]
- NAD(+) (MNXM8; chebi:57540), C21H26N7O14P2, charge -1, SMILES NC(=O)C1=CC=C[N+]([C@@H]2O[C@H](COP(=O)([O-])OP(=O)([O-])OC[C@H]3O[C@@H](N4C=NC5=C4N=CN=C5N)[C@H](O)[C@@H]3O)[C@@H](O)[C@H]2O)=C1

The same reaction in each source database:
- ModelSEED rxn30714 (ISPH2-RXN-(NAD); reac_451): NADH + 1-Hydroxy-2-methyl-2-butenyl 4-diphosphate = NAD + Isopentenyldiphosphate
